Curated chemical-gene interactions, Comparative Toxicogenomics Database
Organism: organism not stated

The compound results in decreased activity of protein:
- PPARG (PMID 16567512)

Interactions in context:
- the compound binds to and affects the activity of PPARG protein (PMID 16303604)
- the compound binds to and results in decreased activity of PPARG protein (PMID 10636887, 11890746, 12485869)
- the compound inhibits the reaction [Rosiglitazone binds to and results in increased activity of PPARG protein] (PMID 10636887)
- the compound binds to and results in decreased activity of TRPV1 protein (PMID 16100529)

Effects on cell and tissue processes:
- the compound promotes the reaction [TNFSF10 protein results in increased apoptotic process], in Jurkat Cells (PMID 11879183)

Compound: bisphenol A diglycidyl ether (MeSH C019273)
